Reaction: H+ + NADPH + Biliverdin IXbeta <-> NADP+ + Bilirubin IXbeta (SABIO-RK)

Homo sapiens: biliverdin reductase (EC 1.3.1.24), BLVRB (P30043). Source: Biliverdin-IX alpha reductase and biliverdin-IX beta reductase from human liver. Purification and characterization (PMID 7929092).
  - NADPH + H+ + Biliverdin IXbeta => Bilirubin IXbeta + NADP+; tissue liver; 37 °C; concentration(unknown compound) 0.0001333 to 0.0002 mg/ml, concentration(NADPH) 0.0001 M, Km(Biliverdin IXbeta) 3e-07 M, concentration(Biliverdin IXbeta) 0 to 2e-06 M
  - NADPH + H+ + Biliverdin IXbeta => Bilirubin IXbeta + NADP+; tissue liver; 37 °C; concentration(unknown compound) 0.0001333 to 0.0002 mg/ml, Km(Biliverdin IXbeta) 3e-07 M, concentration(Biliverdin IXbeta) 0 to 2e-06 M, concentration(NADPH) 0.0001 M
Homo sapiens: biliverdin reductase (EC 1.3.1.24), BLVRA (P53004). Source: Biliverdin-IX alpha reductase and biliverdin-IX beta reductase from human liver. Purification and characterization (PMID 7929092).
  - NADPH + Biliverdin IXbeta + H+ => Bilirubin IXbeta + NADP+; tissue liver; 37 °C; concentration(NADPH) 0.0001 M, concentration(unknown compound) 0.0001333 to 0.0002 mg/ml, Km(Biliverdin IXbeta) 5e-05 M
  - Biliverdin IXbeta + NADPH + H+ => Bilirubin IXbeta + NADP+; tissue liver; 37 °C; concentration(NADPH) 0.0001 M, Km(Biliverdin IXbeta) 4.3e-05 M, concentration(unknown compound) 0.0001333 to 0.0002 mg/ml